MNXR183129: reaction in the MetaNetX namespace

Reaction: CDP-L-ribitol (MNXM1092685) = CMP (MNXM1103302) + (Rib-ol)1(*)2(P)1 (MNXM174173)
Not balanced or not checked.
Compounds:
- CDP-L-ribitol (MNXM1092685; chebi:57608), C14H23N3O15P2, charge -2, SMILES NC1=NC(=O)N([C@@H]2O[C@H](COP(=O)([O-])OP(=O)([O-])OC[C@@H](O)[C@@H](O)[C@@H](O)CO)[C@@H](O)[C@H]2O)C=C1
- CMP (MNXM1103302; chebi:60377), C9H12N3O8P, charge -2, SMILES NC1=NC(=O)N([C@@H]2O[C@H](COP(=O)([O-])[O-])[C@@H](O)[C@H]2O)C=C1
- (Rib-ol)1(*)2(P)1 (MNXM174173; seedM:cpd21687)

The same reaction in each source database:
- ModelSEED rxn39665: CDP-ribitol = CMP + (Rib-ol)1(*)2(P)1
